PPP1R26 (Homo sapiens): relations recorded in Comparative Toxicogenomics Database
Pathway Commons computed the links between genes from records about chemicals. Many just mean that two genes share a chemical or a treatment in the cited papers.

PPP1R26 has its expression controlled by NOG [PMID 27188386].
PPP1R26 is affected by N(alpha)-methyl-L-tryptophan [PMID 31054353]; benzo[a]pyrene [PMID 27901495]; bisphenol A [PMID 31601247]; butanal [PMID 26079696]; copper(II) sulfate [PMID 19549813]; cyclosporin A [PMID 27989131]; dicrotophos [PMID 28302478]; dorsomorphin [PMID 27188386]; fonofos [PMID 22847954]; fulvestrant [PMID 31601247]; menadione [PMID 20044591]; parathion [PMID 22847954]; phenylmercury acetate [PMID 26272509, 27188386]; sunitinib [PMID 31533062]; terbufos [PMID 22847954]; valproic acid [PMID 25979313, 29154799].